Possible Homo sapiens genes, matched automatically to the figure's text: NECTIN1, CDH2, NECTIN3, VLDLR, DAB1, SRC, CTNNB1, CRK, CRKL, CP, CDH4, GC

Caption: C-CAMs involvement in radial migration during neocortical development. (A) radial migration modes used by cortical projection neurons at early and late embryonic ages. (B) reelin signaling pathway enhances cell–cell adhesion between Cajal–Retzius cells and migrating neurons via nectin1/3 trans-interaction and Cdh2 recruitment in a Dab1/Rap1-depending way. (C) schematics of cadherin vesicle trafficking and nucleokinesis during glia-guided locomotion. (C′) Rab5 and Rab11 respectively participate in endocytosis recycling vesicles carrying Cdh2. (C″) PTP1B cooperates with α/β-catenins connecting Cdh2/4 to the actin cytoskeleton. Abbreviations: CP, cortical plate; CR, Cajal–Retzius; MZ, marginal zone; RGC, radial glial cells; SVZ, subventricular zone; VZ, ventricular zone.
Paper: Stick around: Cell–Cell Adhesion Molecules during Neocortical Development. David de Agustín-Durán, et al. Cells. 2021 Jan;10(1):118. PMC7826847, F3
Pathway figure: C-CAMs involvement in radial migration during neocortical development
